# N-phosphocreatine
Type: small molecule
Organism: Homo sapiens
Identifier: CHEBI:17287

Curated causal relations that act on it:
CKB (Creatine kinase B-type) up-regulates the quantity of N-phosphocreatine (small molecule) by chemical modification.
  Evidence (PMID 18502307; Homo sapiens): Creatine kinase catalyses the reversible transphosphorylation of creatine by ATP. In the cell, creatine kinase isoenzymes are specifically localized at strategic sites of ATP consumption to efficiently regenerate ATP in situ via phosphocreatine or at sites of ATP generation to build-up a phosphocreatine pool.

CKM (Creatine kinase M-type) up-regulates the quantity of N-phosphocreatine (small molecule) by chemical modification.
  Evidence (PMID 18502307; Homo sapiens): Creatine kinase catalyses the reversible transphosphorylation of creatine by ATP. In the cell, creatine kinase isoenzymes are specifically localized at strategic sites of ATP consumption to efficiently regenerate ATP in situ via phosphocreatine or at sites of ATP generation to build-up a phosphocreatine pool.

CKMT1A (Creatine kinase U-type, mitochondrial) up-regulates the quantity of N-phosphocreatine (small molecule) by chemical modification.
  Evidence (PMID 18502307; Homo sapiens): Creatine kinase catalyses the reversible transphosphorylation of creatine by ATP. In the cell, creatine kinase isoenzymes are specifically localized at strategic sites of ATP consumption to efficiently regenerate ATP in situ via phosphocreatine or at sites of ATP generation to build-up a phosphocreatine pool.

CKMT2 (Creatine kinase S-type, mitochondrial) up-regulates the quantity of N-phosphocreatine (small molecule) by chemical modification.
  Evidence (PMID 18502307; Homo sapiens): Creatine kinase catalyses the reversible transphosphorylation of creatine by ATP. In the cell, creatine kinase isoenzymes are specifically localized at strategic sites of ATP consumption to efficiently regenerate ATP in situ via phosphocreatine or at sites of ATP generation to build-up a phosphocreatine pool.